Identification of Key Gene Networks and Deciphering Transcriptional Regulators Associated With Peanut Embryo Abortion Mediated by Calcium Deficiency
Identification of Key Gene Networks and Deciphering Transcriptional Regulators Associated With Peanut Embryo Abortion Mediated by Calcium Deficiency. Hua Chen, et al. Front Plant Sci. 2022;13:814015. PMC8978587, F5

The predicted schematic diagram of calcium signaling pathway and hormone biosynthesis related genes in peanut embryo cells and their subcellular localization. Red color indicates up-regulated genes, green indicates down-regulated genes. Calcium-transporting ATPases and Cyclic nucleotide-gated ion channels (CNGC) are localized in different intracellular organelles and have high capacity Ca2+ flow across membranes. ACA12 and ACA13 are present in the plasma membrane, ACA4 in the vacuole and ECA4 in endoplasmic reticulum (ER). CNGC1 is in the plasma membrane, CNGC15 in nucleus and CNGC20 in vacuole membrane. EGFR, epidermal growth factor receptor; PLC, phosphoinositide phospholipase C; MCU2, calcium uniporter protein 2, mitochondrial; GA1, Ent-copalyl diphosphate synthase; GA3, Ent-kaurene oxidase; GA20OX1, Gibberellin 20 oxidase 1; GA20OX2, Gibberellin 20 oxidase 2; CKX2, Cytokinin dehydrogenase 2; ABA2, Xanthoxin dehydrogenase; CYP707A1, Abscisic acid 8′-hydroxylase 1; CYP707A3, Abscisic acid 8′-hydroxylase3; CYP707A4, Abscisic acid 8′-hydroxylase 4, ACS, 1-aminocyclopropane-1-carboxylate synthase; ACO3, PILS3, protein PIN-LIKES 3; GH3.6, Indole-3-acetic acid-amido synthetase GH3.6; ALDH3H1, Aldehyde dehydrogenase family 3 member H1.
